Reaction: NADH + (S)-carvone + H(+) = (1R,5S)-carveol + NAD(+)
Mass and charge balanced.
Compounds:
- NADH (MNXM10; chebi:57945), C21H27N7O14P2, charge -2, SMILES NC(=O)C1=CN([C@@H]2O[C@H](COP(=O)([O-])OP(=O)([O-])OC[C@H]3O[C@@H](N4C=NC5=C4N=CN=C5N)[C@H](O)[C@@H]3O)[C@@H](O)[C@H]2O)C=CC1
- (S)-carvone (MNXM1370993; chebi:15399), C10H14O, charge 0, SMILES C=C(C)[C@H]1CC=C(C)C(=O)C1
- H(+) (MNXM1; mnx:PROTON), H, charge 1, SMILES [H+]
- (1R,5S)-carveol (MNXM1371223; chebi:15388), C10H16O, charge 0, SMILES C=C(C)[C@H]1CC=C(C)[C@H](O)C1
- NAD(+) (MNXM8; chebi:57540), C21H26N7O14P2, charge -1, SMILES NC(=O)C1=CC=C[N+]([C@@H]2O[C@H](COP(=O)([O-])OP(=O)([O-])OC[C@H]3O[C@@H](N4C=NC5=C4N=CN=C5N)[C@H](O)[C@@H]3O)[C@@H](O)[C@H]2O)=C1

The same reaction in each source database:
- KEGG: (+)-trans-Carveol + NAD+ <=> (+)-(S)-Carvone + NADH + H+
- MetaCyc: (+)-trans-carveol + NAD+ => (+)-carvone + NADH + H+
- Rhea: (1R,5S)-carveol + NAD(+) = (S)-carvone + NADH + H(+)
- ModelSEED: NAD + (+)-trans-Carveol = NADH + H+ + (+)-(S)-Carvone

Names: (+)-trans-carveol: NAD+ oxidoreductase; (+)-trans-carveol dehydrogenase
EC numbers: 1.1.1.275 ((+)-trans-carveol dehydrogenase)
Source identifiers: KEGG R06117, MetaCyc RXN-9397, Rhea 14825, ModelSEED rxn39608
MetaNetX MNXR110028
